ModelSEED biochemistry: compounds

(R)-S-sulfopantetheine (cpd39553): formula C11H21N2O7S2, charge -1; SMILES CC(C)(CO)[C@@H](O)C(=O)NCCC(=O)NCCSS(=O)(=O)[O-]; InChIKey XZYZGXXLESEEBE-VIFPVBQESA-M; ChEBI 177303; reaction: H2O + (R)-4'-phospho-S-sulfopantetheine => Phosphate + (R)-S-sulfopantetheine (rxn56510)
3-O-[D-ribitylphospho-3-N-acetyl-beta-D-galactosaminyl-(1->3)-N-acetyl-beta-D-glucosaminyl-(1->4)-O-6-phospho-alpha-D-mannosyl]-L-threonine residue (cpd39554): formula C31H53N3O27P2R2, charge -2; SMILES *[NH2+][C@H](C(*)=O)[C@@H](C)O[C@H]1O[C@H](COP(=O)([O-])[O-])[C@@H](O[C@@H]2O[C@H](CO)[C@@H](O)[C@H](O[C@@H]3O[C@H](CO)[C@H](O)[C@H](OP(=O)([O-])OC[C@@H](O)[C@@H](O)[C@@H](O)CO)[C@H]3NC(C)=O)[C@H]2NC(C)=O)[C@H](O)[C@@H]1O; synonyms 3-O-[Rib-ol-P-3-beta-D-GalNAc-(1->3)-beta-D-GlcNAc-(1->4)-O-6-P-alpha-D-Man]-L-threonine residue; ChEBI 177331
3-O-[beta-D-GlcA-(1->3)-beta-D-Xyl-(1->4)-Rib-ol-P-Rib-ol-P-3-beta-D-GalNAc-(1->3)-beta-D-GlcNAc-(1->4)-O-6-P-alpha-D-Man]-L-threonine residue (cpd39557): formula C47H78N3O44P3R2, charge -4; SMILES *[NH2+][C@H](C(*)=O)[C@@H](C)O[C@H]1O[C@H](COP(=O)([O-])[O-])[C@@H](O[C@@H]2O[C@H](CO)[C@@H](O)[C@H](O[C@@H]3O[C@H](CO)[C@H](O)[C@H](OP(=O)([O-])OC[C@@H](O)[C@@H](O)[C@@H](O)COP(=O)([O-])OC[C@@H](O[C@@H]4OC[C@@H](O[C@@H]5O[C@H](C(=O)[O-])[C@@H](O)[C@H](O)[C@H]5O)[C@H](O)[C@H]4O)[C@@H](O)[C@@H](O)CO)[C@H]3NC(C)=O)[C@H]2NC(C)=O)[C@H](O)[C@@H]1O; ChEBI 177336
3-O-[alpha-D-Xyl-(1->3)-beta-D-GlcA-(1->4)-beta-D-Xyl-(1->4)-Rib-ol-P-Rib-ol-P-3-beta-D-GalNAc-(1->3)-beta-D-GlcNAc-(1->4)-O-6-P-alpha-D-Man]-L-threonine residue (cpd39558): formula C52H86N3O48P3R2, charge -4; SMILES *[NH2+][C@H](C(*)=O)[C@@H](C)O[C@H]1O[C@H](COP(=O)([O-])[O-])[C@@H](O[C@@H]2O[C@H](CO)[C@@H](O)[C@H](O[C@@H]3O[C@H](CO)[C@H](O)[C@H](OP(=O)([O-])OC[C@@H](O)[C@@H](O)[C@@H](O)COP(=O)([O-])OC[C@@H](O[C@@H]4OC[C@@H](O[C@@H]5O[C@H](C(=O)[O-])[C@@H](O)[C@H](O[C@H]6OC[C@@H](O)[C@H](O)[C@H]6O)[C@H]5O)[C@H](O)[C@H]4O)[C@@H](O)[C@@H](O)CO)[C@H]3NC(C)=O)[C@H]2NC(C)=O)[C@H](O)[C@@H]1O; ChEBI 177352
dehydro-L-arabinono-1,4-lactone (cpd39559): formula C5H5O5, charge -1; SMILES O=C1O[C@@H](CO)C([O-])=C1O; InChIKey ZZZCUOFIHGPKAK-REOHCLBHSA-M; synonyms dehydro-L-xylono-1,4-lactone(1-); ChEBI 177361; reaction: O2 + L-Xylono-1,4-lactone => H2O2 + H+ + dehydro-L-arabinono-1,4-lactone (rxn56514)
2-C-methyl-D-erythritol 3,4-cyclophosphate (cpd39560): formula C5H10O6P, charge -1; SMILES CC(O)(CO)[C@H]1COP(=O)([O-])O1; InChIKey BOPIGILYBRIHTQ-UHNVWZDZSA-M; ChEBI 177365; reaction: 4--cytidine5-diphospho-2-C-methyl-D-erythritol <=> CMP + H+ + 2-C-methyl-D-erythritol 3,4-cyclophosphate (rxn56515)
(2S,3R)-3-farnesyl-2,3-dihydro-2,N(alpha)-cyclo-L-tryptophan residue (cpd39561): formula C26H34N2OR2, charge 0; SMILES *C(=O)[C@@H]1C[C@]2(C/C=C(\C)CC/C=C(\C)CCC=C(C)C)c3ccccc3N[C@@H]2N1*; ChEBI 177368
a percarboxylic acid (cpd39563): formula CHO3R, charge 0; SMILES *C(=O)OO; synonyms percarboxylic acid; ChEBI 177878; reaction: H2O + a percarboxylic acid <=> H2O2 + a carboxylate (rxn56521)
5-cis-lycopene (cpd39567): formula C40H56, charge 0; SMILES CC(C)=CCC\C(C)=C/C=C/C(C)=C/C=C/C(C)=C/C=C/C=C(C)/C=C/C=C(C)/C=C/C=C(\C)CCC=C(C)C; InChIKey OAIJSZIZWZSQBC-IKZLVQEUSA-N; synonyms (5Z)-lycopene; (5Z)-psi,psi-carotene; (5cis)-psi,psi-carotene; (6Z,8E,10E,12E,14E,16E,18E,20E,22E,24E,26E)-2,6,10,14,19,23,27,31-octamethyldotriaconta-2,6,8,10,12,14,16,18,20,22,24,26,30-tridecaene; ChEBI 177905; reaction: O2 + 5-cis-lycopene => pseudoionone + 5-cis-10'-apo-lycopenal (rxn56528)
5-cis-10'-apo-lycopenal (cpd39568): formula C27H36O, charge 0; SMILES CC(C)=CCC\C(C)=C/C=C/C(C)=C/C=C/C(C)=C/C=C/C=C(C)/C=C/C=O; InChIKey IVMLONFHZYZDNZ-OGRVSQEASA-N; ChEBI 177906; reaction: O2 + 5-cis-lycopene => pseudoionone + 5-cis-10'-apo-lycopenal (rxn56528)
13-cis-lycopene (cpd39569): formula C40H56, charge 0; SMILES CC(C)=CCC/C(C)=C/C=C/C(C)=C/C=C/C(C)=C\C=C\C=C(C)\C=C\C=C(C)\C=C\C=C(/C)CCC=C(C)C; InChIKey OAIJSZIZWZSQBC-FZXCKFLSSA-N; synonyms (13Z)-lycopene; (13Z)-psi,psi-carotene; (13cis)-psi,psi-carotene; (6E,8E,10E,12E,14Z,16E,18E,20E,22E,24E,26E)-2,6,10,14,19,23,27,31-octamethyldotriaconta-2,6,8,10,12,14,16,18,20,22,24,26,30-tridecaene; ChEBI 177907; reaction: O2 + 13-cis-lycopene => pseudoionone + 13-cis-10'-apo-lycopenal (rxn56529)
13-cis-10'-apo-lycopenal (cpd39570): formula C27H36O, charge 0; SMILES CC(C)=CCC/C(C)=C/C=C/C(C)=C/C=C/C(C)=C\C=C\C=C(C)\C=C\C=O; InChIKey IVMLONFHZYZDNZ-HCGDVMRPSA-N; ChEBI 177908; reaction: O2 + 13-cis-lycopene => pseudoionone + 13-cis-10'-apo-lycopenal (rxn56529)
(S)-3-hydroxyglutaryl-CoA (cpd39572): formula C26H37N7O20P3S, charge -5; SMILES CC(C)(COP(=O)([O-])OP(=O)([O-])OC[C@H]1O[C@@H](n2cnc3c(N)ncnc32)[C@H](O)[C@@H]1OP(=O)([O-])[O-])[C@@H](O)C(=O)NCCC(=O)NCCSC(=O)C[C@@H](O)CC(=O)[O-]; InChIKey IIYZSYKTQRIPRG-UPWLPGGHSA-I; synonyms (3S)-hydroxypentanedioyl-CoA(5-); ChEBI 177916; reaction: (S)-3-hydroxyglutaryl-CoA <=> H2O + Glutaconyl-1-CoA (rxn56530)
6-methoxycoumarin (cpd39573): formula C10H8O3, charge 0; SMILES COc1ccc2oc(=O)ccc2c1; InChIKey VKVCJIMMVPXDQD-UHFFFAOYSA-N; ChEBI 178005; reaction: O2 + 6-methoxycoumarin + reduced [NADPH--hemoprotein reductase] <=> H2O + H+ + Scopoletin + oxidized [NADPH--hemoprotein reductase] (rxn56552)
3beta-hydroxy-lanosta-8, 24-dien-26-oate (cpd39576): formula C30H47O3, charge -1; SMILES C/C(=C\CC[C@@H](C)[C@H]1CC[C@@]2(C)C3=C(CC[C@]12C)[C@@]1(C)CC[C@H](O)C(C)(C)[C@@H]1CC3)C(=O)[O-]; InChIKey KGELVXQPIUKGCO-SPPZYOJVSA-M; ChEBI 178025; reaction: O2 + 26-oxolanosterol + reduced [NADPH--hemoprotein reductase] <=> H2O + 2 H+ + 3beta-hydroxy-lanosta-8, 24-dien-26-oate + oxidized [NADPH--hemoprotein reductase] (rxn56584)
ganoderate DM (cpd39577): formula C30H43O4, charge -1; SMILES C/C(=C\CC[C@@H](C)[C@H]1CC[C@@]2(C)C3=C(CC[C@]12C)[C@@]1(C)CCC(=O)C(C)(C)C1CC3=O)C(=O)[O-]; InChIKey ZTKZZRIVAYGFSF-LYWQSRDLSA-M; ChEBI 178026; reaction: O2 + ganoderate DM + reduced [NADPH--hemoprotein reductase] <=> H2O + H+ + hainanate A + oxidized [NADPH--hemoprotein reductase] (rxn56585)
hainanate A (cpd39578): formula C30H43O5, charge -1; SMILES C/C(=C\[C@@H](O)C[C@@H](C)[C@H]1CC[C@@]2(C)C3=C(CC[C@]12C)[C@@]1(C)CCC(=O)C(C)(C)C1CC3=O)C(=O)[O-]; InChIKey WCPRSKXCWMBEHO-DLDLXSDHSA-M; synonyms (+)-hainanate A; (5xi,23S,24E)-23-hydroxy-3,7-dioxolanosta-8,24-dien-26-oate; hainanic acid A anion; hainanic acid A(1-); ChEBI 178027; reaction: O2 + ganoderate DM + reduced [NADPH--hemoprotein reductase] <=> H2O + H+ + hainanate A + oxidized [NADPH--hemoprotein reductase] (rxn56585)
ganoderate TR (cpd39579): formula C30H43O4, charge -1; SMILES C/C(=C\CC[C@@H](C)[C@H]1C[C@H](O)[C@@]2(C)C3=CCC4C(C)(C)C(=O)CC[C@]4(C)C3=CC[C@]12C)C(=O)[O-]; InChIKey SNZQBBATMLGADX-UXRQJHJJSA-M; ChEBI 178028; reaction: O2 + ganoderate TR + reduced [NADPH--hemoprotein reductase] <=> H2O + H+ + ganoderate Jc + oxidized [NADPH--hemoprotein reductase] (rxn56586)
ganoderate Jc (cpd39580): formula C30H43O5, charge -1; SMILES C/C(=C\[C@@H](O)C[C@@H](C)[C@H]1C[C@H](O)[C@@]2(C)C3=CCC4C(C)(C)C(=O)CC[C@]4(C)C3=CC[C@]12C)C(=O)[O-]; InChIKey NUTLQKXDJNCAOL-GXZIOYFYSA-M; ChEBI 178029; reaction: O2 + ganoderate TR + reduced [NADPH--hemoprotein reductase] <=> H2O + H+ + ganoderate Jc + oxidized [NADPH--hemoprotein reductase] (rxn56586)
gamma-gurjunene (cpd39581): formula C15H24, charge 0; SMILES C=C(C)C1C=C2C(C)CCC2C(C)CC1; InChIKey DUYRYUZIBGFLDD-UHFFFAOYSA-N; ChEBI 178033; reaction: Farnesyldiphosphate => PPi + gamma-gurjunene (rxn56522)
prostaglandin F1 (cpd39582): formula C20H35O5, charge -1; SMILES CCCCC[C@H](O)/C=C/[C@H]1[C@H](O)CC(O)[C@@H]1CCCCCCC(=O)[O-]; InChIKey DZUXGQBLFALXCR-OYAZWUNMSA-M; synonyms (9,11R,15S)-trihydroxy-13E-prostaenoate(1-); PGF1(1-); ChEBI 178049; reaction: NADPH + H+ + Alprostadil <=> NADP + prostaglandin F1 (rxn56561)
20beta-dihydrocortisone (cpd39583): formula C21H30O5, charge 0; SMILES C[C@]12CCC(=O)C=C1CC[C@@H]1[C@@H]2C(=O)C[C@@]2(C)[C@H]1CC[C@]2(O)[C@H](O)CO; InChIKey XBIDABJJGYNJTK-GNIMZFFESA-N; synonyms (20R)-17,20,21-trihydroxypregn-4-ene-3,11-dione; 17alpha,20beta,21-trihydroxy-4-pregnene-3,11-dione; 4-pregnene-17alpha,20beta,21-triol-3,11-dione; Reichstein's substance U; ChEBI 178084; reaction: NADPH + H+ + Cortisone <=> NADP + 20beta-dihydrocortisone (rxn56562)
S,S-3-[(2R)-phycoerythrobilin]-di(L-cysteine) residue (cpd39584): formula C39H48N6O8R4S2, charge 0; SMILES *[NH2+][C@@H](CSC(C)C1=C(C)[C@@H](Cc2[nH]c(/C=c3\[nH]c(=CC4=NC(=O)[C@H](C)[C@H]4C(C)SC[C@H]([NH2+]*)C(*)=O)c(C)c3CCC(=O)[O-])c(CCC(=O)[O-])c2C)NC1=O)C(*)=O; ChEBI 178086
17beta-estradiol 3-O-(3-sulfo-beta-D-glucuronate) (cpd39585): formula C24H30O11S, charge -2; SMILES C[C@]12CC[C@@H]3c4ccc(O[C@@H]5O[C@H](C(=O)[O-])[C@@H](O)[C@H](OS(=O)(=O)[O-])[C@H]5O)cc4CC[C@H]3[C@@H]1CC[C@@H]2O; InChIKey SQOPKKTYGVIMPS-ZDFSTSLFSA-L; ChEBI 178093; reaction: 3-phosphoadenylylsulfate + Estradiol-17beta 3-glucuronide <=> Adenosine 3-5-bisphosphate + H+ + 17beta-estradiol 3-O-(3-sulfo-beta-D-glucuronate) (rxn56579)
17beta-estradiol 3-O-(3-sulfo-beta-D-glucuronate) 17-sulfate (cpd39586): formula C24H29O14S2, charge -3; SMILES C[C@]12CC[C@@H]3c4ccc(O[C@@H]5O[C@H](C(=O)[O-])[C@@H](O)[C@H](OS(=O)(=O)[O-])[C@H]5O)cc4CC[C@H]3[C@@H]1CC[C@@H]2OS(=O)(=O)[O-]; InChIKey VFPGVQRZZWWOOK-ZDFSTSLFSA-K; ChEBI 178094; reaction: 3-phosphoadenylylsulfate + Estradiol 3-glucuronide 17beta-sulfate <=> Adenosine 3-5-bisphosphate + H+ + 17beta-estradiol 3-O-(3-sulfo-beta-D-glucuronate) 17-sulfate (rxn56570)
17beta-estradiol 17-O-(3-sulfo-beta-D-glucuronate) (cpd39587): formula C24H30O11S, charge -2; SMILES C[C@]12CC[C@@H]3c4ccc(O)cc4CC[C@H]3[C@@H]1CC[C@@H]2O[C@@H]1O[C@H](C(=O)[O-])[C@@H](O)[C@H](OS(=O)(=O)[O-])[C@H]1O; InChIKey IJATWYJZSVYJPL-ZDFSTSLFSA-L; ChEBI 178096; reaction: Adenosine 3-5-bisphosphate + H+ + 17beta-estradiol 17-O-(3-sulfo-beta-D-glucuronate) => 3-phosphoadenylylsulfate + Glucuronosylestradiol (rxn56571)
16alpha,17beta-estriol 3-O-(3-sulfo-beta-D-glucuronate) (cpd39588): formula C24H30O12S, charge -2; SMILES C[C@]12CC[C@@H]3c4ccc(O[C@@H]5O[C@H](C(=O)[O-])[C@@H](O)[C@H](OS(=O)(=O)[O-])[C@H]5O)cc4CC[C@H]3[C@@H]1C[C@@H](O)[C@@H]2O; InChIKey BHCABORSOHBHQA-OJTRGOJISA-L; ChEBI 178097; reaction: 3-phosphoadenylylsulfate + 16alpha,17beta-Estriol 3-(beta-D-glucuronide) <=> Adenosine 3-5-bisphosphate + H+ + 16alpha,17beta-estriol 3-O-(3-sulfo-beta-D-glucuronate) (rxn56572)
16alpha,17beta-estriol 16-O-(3-sulfo-beta-D-glucuronate) (cpd39589): formula C24H30O12S, charge -2; SMILES C[C@]12CC[C@@H]3c4ccc(O)cc4CC[C@H]3[C@@H]1C[C@@H](O[C@@H]1O[C@H](C(=O)[O-])[C@@H](O)[C@H](OS(=O)(=O)[O-])[C@H]1O)[C@@H]2O; InChIKey DJBILGRPIMMSMY-OJTRGOJISA-L; ChEBI 178098; reaction: Adenosine 3-5-bisphosphate + H+ + 16alpha,17beta-estriol 16-O-(3-sulfo-beta-D-glucuronate) => 3-phosphoadenylylsulfate + 16-Glucuronide-estriol (rxn56573)
16alpha,17beta-estriol 17-O-(3-sulfo-beta-D-glucuronate) (cpd39590): formula C24H30O12S, charge -2; SMILES C[C@]12CC[C@@H]3c4ccc(O)cc4CC[C@H]3[C@@H]1C[C@@H](O)[C@@H]2O[C@@H]1O[C@H](C(=O)[O-])[C@@H](O)[C@H](OS(=O)(=O)[O-])[C@H]1O; InChIKey WZEUDTCDCKLJGM-LJJCFFLASA-L; ChEBI 178099; reaction: Adenosine 3-5-bisphosphate + H+ + 16alpha,17beta-estriol 17-O-(3-sulfo-beta-D-glucuronate) => 3-phosphoadenylylsulfate + 16alpha,17beta-Estriol 17-(beta-D-glucuronide) (rxn56580)
estrone 3-O-(3-sulfo-beta-D-glucuronate) (cpd39591): formula C24H28O11S, charge -2; SMILES C[C@]12CC[C@@H]3c4ccc(O[C@@H]5O[C@H](C(=O)[O-])[C@@H](O)[C@H](OS(=O)(=O)[O-])[C@H]5O)cc4CC[C@H]3[C@@H]1CCC2=O; InChIKey OHNDSIZOMMVECR-NFMHSUPCSA-L; ChEBI 178101; reaction: 3-phosphoadenylylsulfate + Estrone glucuronide <=> Adenosine 3-5-bisphosphate + H+ + estrone 3-O-(3-sulfo-beta-D-glucuronate) (rxn56574)